OptFlux repository model iMZ1055: Amino acid metabolism (part 1 of 2)
Organism: an organism that the file does not name
257 reactions and 263 genes.

reaction | equation | compartment | EC | gene rule | PMID
RxnBME0018: carbamoyl-phosphate synthase (carA:carB) | Ammonia + 2 ATP + HCO3- -> 2 H+ + 2 ADP + Orthophosphate + Carbamoyl phosphate | cytoplasm | 6.3.5.5 | (BMWSH_0975 or BMWSH_4575) and (BMWSH_4574 or BMWSH_0976) | -
RxnBME0126: ornithine carbamoyltransferase | Carbamoyl phosphate + L-Ornithine <-> H+ + Orthophosphate + L-Citrulline | cytoplasm | 2.1.3.3 | BMWSH_4573 | -
RxnBME0127: argininosuccinate synthase (argG) | L-Aspartate + ATP + L-Citrulline -> H+ + AMP + Diphosphate + N-(L-Arginino)succinate | cytoplasm | 6.3.4.5 | BMWSH_0459 | -
RxnBME0128: argininosuccinate lyase (argH) | N-(L-Arginino)succinate <-> Fumarate + L-Arginine | cytoplasm | 4.3.2.1 | BMWSH_0460 | -
RxnBME0129: arginase (rocF) | H2O + L-Arginine -> L-Ornithine + Urea | cytoplasm | 3.5.3.1 | BMWSH_1324 or BMWSH_5041 | -
RxnBME0124: acetylornithine deacetylase | H2O + N-Acetylornithine <-> Acetate + L-Ornithine | cytoplasm | 3.5.1.16 | BMWSH_4358 | -
RxnBME0116: N6-Acetyl-LL-2,6-diaminoheptanedioate amidohydrolase | H2O + N6-Acetyl-LL-2,6-diaminoheptanedioate <-> Acetate + LL-2,6-Diaminoheptanedioate | cytoplasm | 3.5.1.47 | BMWSH_3898 | -
RxnBME0117: diaminopimelate epimerase | LL-2,6-Diaminoheptanedioate <-> meso-2,6-Diaminoheptanedioate | cytoplasm | 5.1.1.7 | BMWSH_0307 | -
RxnBME0118: diaminopimelate decarboxylase | H+ + meso-2,6-Diaminoheptanedioate -> CO2 + L-Lysine | cytoplasm | 4.1.1.20 | BMWSH_0849 or BMWSH_2887 | -
RxnBME0119: lysine 2,3-aminomutase (kamA) | L-Lysine <-> (3S)-3,6-Diaminohexanoate | cytoplasm | 5.4.3.2 | BMWSH_1184 or BMWSH_2857 | -
RxnBME0125: glutamate N-acetyltransferase / amino-acid N-acetyltransferase | L-Glutamate + N-Acetylornithine <-> N-Acetyl-L-glutamate + L-Ornithine | cytoplasm | 2.3.1.35 | BMWSH_4578 | -
RxnBME0121: acetylglutamate kinase | ATP + N-Acetyl-L-glutamate -> ADP + N-Acetyl-L-glutamate 5-phosphate | cytoplasm | 2.7.2.8 | BMWSH_4577 | -
RxnBME0122: N-acetyl-gamma-glutamyl-phosphate reductase | H+ + NADPH + N-Acetyl-L-glutamate 5-phosphate -> NADP+ + Orthophosphate + N-Acetyl-L-glutamate 5-semialdehyde | cytoplasm | 1.2.1.38 | BMWSH_4579 | -
RxnBME0123: acetylornithine aminotransferase | L-Glutamate + N-Acetyl-L-glutamate 5-semialdehyde <-> 2-Oxoglutarate + N-Acetylornithine | cytoplasm | 2.6.1.11 | BMWSH_4576 | -
RxnBME0006: aspartate aminotransferase (aspB) | L-Aspartate + 2-Oxoglutarate <-> L-Glutamate + Oxaloacetate | cytoplasm | 2.6.1.1 | BMWSH_3833 | -
RxnBME0008: glutamate decarboxylase | H+ + L-Glutamate -> CO2 + 4-Aminobutanoate | cytoplasm | 4.1.1.15 | BMWSH_2746 | -
RxnBME0009: 4-aminobutyrate aminotransferase (gabT) / (S)-3-amino-2-methylpropionate transaminase (puuE) | 2-Oxoglutarate + 4-Aminobutanoate <-> L-Glutamate + Succinate semialdehyde | cytoplasm | 2.6.1.19 | BMWSH_1154 or BMWSH_2861 or BMWSH_4168 or BMWSH_4298 | -
RxnBME0012: glutamate dehydrogenase (NAD) (gudB, rocG) | NAD+ + H2O + L-Glutamate -> Ammonia + NADH + H+ + 2-Oxoglutarate | cytoplasm | 1.4.1.2 | BMWSH_0878 or BMWSH_2782 | -
RxnBME0013: glutamate synthase (gltB:gltD) | H+ + L-Glutamine + 2-Oxoglutarate + NADPH -> 2 L-Glutamate + NADP+ | cytoplasm | 1.4.1.13 | (BMWSH_0810 or BMWSH_3161) and BMWSH_3162 | -
RxnBME0015: glutamate dehydrogenase(NADP) | H2O + L-Glutamate + NADP+ -> Ammonia + H+ + 2-Oxoglutarate + NADPH | cytoplasm | 1.4.1.4 | - | -
RxnBME0014: glutamate synthase (NADPH/NADH) | NADH + H+ + L-Glutamine + 2-Oxoglutarate -> NAD+ + 2 L-Glutamate | cytoplasm | 1.4.1.14 | (BMWSH_0810 or BMWSH_3161) and BMWSH_3162 | -
RxnBME0016: glutamine synthetase (glnA) | Ammonia + ATP + L-Glutamate -> H+ + L-Glutamine + ADP + Orthophosphate | cytoplasm | 6.3.1.2 | BMWSH_1129 | -
RxnBME0003: asparagine synthase (glutamine-hydrolysing, asnB) | H2O + L-Aspartate + ATP + L-Glutamine -> AMP + Diphosphate + L-Asparagine + L-Glutamate | cytoplasm | 6.3.5.4 | BMWSH_4157 or BMWSH_4604 | -
RxnBME0005: L-asparaginase (ansA, ansB) | H2O + L-Asparagine -> Ammonia + L-Aspartate | cytoplasm | 3.5.1.1 | BMWSH_0880 or BMWSH_1489 or BMWSH_2101 | -
RxnBME0002: aspartate ammonia-lyase (aspA) | L-Aspartate -> Ammonia + Fumarate | cytoplasm | 4.3.1.1 | BMWSH_1589 or BMWSH_2102 | -
RxnBME0004: asparagine synthase (glutamine-hydrolysing, asnB) | Ammonia + L-Aspartate + ATP -> H+ + AMP + Diphosphate + L-Asparagine | cytoplasm | 6.3.5.4 | BMWSH_4157 or BMWSH_4604 | -
RxnBME0238: 3-Cyanoalanine hydratase | L-Asparagine -> H2O + L-3-cyanoalanine | cytoplasm | 4.2.1.65 | - | -
RxnBME0234: 3-cyano-L-alanine carboxy-lyase (3-aminopropiononitrile-forming) | H+ + L-3-cyanoalanine -> CO2 + beta-Aminopropionitrile | cytoplasm | 4.1.1.- | - | -
RxnBME0235: gamma-glutamyltranspeptidase | L-Glutamate + beta-Aminopropionitrile -> H2O + gamma-glutamyl-beta-aminopropiononitrile | cytoplasm | 2.3.2.2 | BMWSH_1323 or BMWSH_1869 or BMWSH_2175 or BMWSH_3675 | -
RxnBME0236: gamma-glutamyltranspeptidase | L-Glutamate + L-3-cyanoalanine -> H2O + gamma-Glutamyl-beta-cyanoalanine | cytoplasm | 2.3.2.2 | BMWSH_1323 or BMWSH_1869 or BMWSH_2175 or BMWSH_3675 | -
RxnBME0237: cyanoalanine nitrilase | 2 H2O + L-3-cyanoalanine -> Ammonia + L-Aspartate | cytoplasm | 3.5.5.4 | - | -
RxnBME0007: L-aspartate oxidase (nadB) | H2O + L-Aspartate + O2 -> Ammonia + Oxaloacetate + H2O2 | cytoplasm | 1.4.3.16 | BMWSH_0599 | -
RxnBME0151: D-alanine transaminase | Oxaloacetate + L-erythro-4-Hydroxyglutamate -> D-Aspartate + D-4-Hydroxy-2-oxoglutarate | cytoplasm | 2.6.1.21 | BMWSH_1186 | -
RxnBME0011: aspartate racemase | L-Aspartate <-> D-Aspartate | cytoplasm | 5.1.1.13 | BMWSH_1591 | -
RxnBME0152: 2-dehydro-3-deoxyphosphogluconate aldolase / 4-hydroxy-2-oxoglutarate aldolase | D-4-Hydroxy-2-oxoglutarate -> Pyruvate + Glyoxylate | cytoplasm | 4.1.2.14, 4.1.3.16 | BMWSH_2236 or BMWSH_3191 | -
RxnBME0207: L-Alanine:glyoxylate aminotransferase | L-Alanine + Glyoxylate -> Pyruvate + Glycine | cytoplasm | 2.6.1.44 | BMWSH_2174 | -
RxnBME0032: glycine hydroxymethyltransferase | L-Serine + Tetrahydrofolate <-> H2O + Glycine + 5,10-Methylenetetrahydrofolate | cytoplasm | 2.1.2.1 | BMWSH_0118 | -
RxnBME0033: glycine C-acetyltransferase | Glycine + Acetyl-CoA <-> CoA + L-2-Amino-3-oxobutanoic acid | cytoplasm | 2.3.1.29 | BMWSH_3670 | -
RxnBME0034: glycine dehydrogenase | H+ + Glycine + Lipoylprotein -> CO2 + S-Aminomethyldihydrolipoylprotein | cytoplasm | 1.4.4.2 | peg.788 and peg.789 | -
RxnBME0035: aminomethyltransferase | Tetrahydrofolate + S-Aminomethyldihydrolipoylprotein -> Ammonia + 5,10-Methylenetetrahydrofolate + Dihydrolipoylprotein | cytoplasm | 2.1.2.10 | BMWSH_0752 | -
RxnBME0036: dihydrolipoamide dehydrogenase | NAD+ + Dihydrolipoylprotein -> NADH + H+ + Lipoylprotein | cytoplasm | 1.8.1.4 | BMWSH_0795 or BMWSH_3375 or BMWSH_3881 | -
RxnBME0194: glycine oxidase | H2O + O2 + Glycine -> Ammonia + H2O2 + Glyoxylate | cytoplasm | 1.4.3.19 | BMWSH_4684 | -
RxnBME0218: hippurate hydrolase | H2O + N-benzoylglycinate <-> Glycine + benzoate | cytoplasm | 3.5.1.32 | - | -
RxnBME0250: aminopeptidase | H2O + gly-asn-L <-> L-Asparagine + Glycine | cytoplasm | - | (BMWSH_0315 or BMWSH_3244) or (BMWSH_0416 or BMWSH_0424 or BMWSH_0505 or BMWSH_2319 or BMWSH_2595 or BMWSH_3752) | -
RxnBME0251: aminopeptidase | H2O + gly-asp-L <-> L-Aspartate + Glycine | cytoplasm | - | (BMWSH_0315 or BMWSH_3244) or (BMWSH_0416 or BMWSH_0424 or BMWSH_0505 or BMWSH_2319 or BMWSH_2595 or BMWSH_3752) | -
RxnBME0019: aspartate kinase (lysC) | L-Aspartate + ATP -> ADP + 4-Phospho-L-aspartate | cytoplasm | 2.7.2.4 | BMWSH_0524 or BMWSH_1089 or BMWSH_3117 | -
RxnBME0020: aspartate-semialdehyde dehydrogenase | H+ + NADPH + 4-Phospho-L-aspartate -> NADP+ + Orthophosphate + L-Aspartate 4-semialdehyde | cytoplasm | 1.2.1.11 | BMWSH_1088 | -
RxnBME0021: homoserine dehydrogenase | H+ + NADPH + L-Aspartate 4-semialdehyde -> NADP+ + L-Homoserine | cytoplasm | 1.1.1.3 | BMWSH_0299 | -
RxnBME0023: homoserine kinase | ATP + L-Homoserine -> H+ + ADP + O-Phospho-L-homoserine | cytoplasm | 2.7.1.39 | BMWSH_0301 | -
RxnBME0024: threonine synthase ( thrC) | H2O + O-Phospho-L-homoserine -> Orthophosphate + L-Threonine | cytoplasm | 4.2.3.1 | BMWSH_0300 or BMWSH_1775 | -
RxnBME0025: L-threonine ammonia-lyase (2-oxobutanoate-forming) | L-Threonine -> Ammonia + 2-Oxobutanoate | cytoplasm | 4.3.1.19 | BMWSH_1168 | -
RxnBME0074: acetolactate synthase | Pyruvate + H+ + 2-Oxobutanoate -> CO2 + (S)-2-Aceto-2-hydroxybutanoate | cytoplasm | 2.2.1.6 | BMWSH_0552 and (BMWSH_0551 or BMWSH_3499 or BMWSH_4290 or BMWSH_4459) | -
RxnBME0075: ketol-acid reductoisomerase | (S)-2-Aceto-2-hydroxybutanoate <-> (R)-3-Hydroxy-3-methyl-2-oxopentanoate | cytoplasm | 1.1.1.86 | BMWSH_0553 | -
RxnBME0077: ketol-acid reductoisomerase | H+ + NADPH + (R)-3-Hydroxy-3-methyl-2-oxopentanoate <-> NADP+ + (R)-2,3-Dihydroxy-3-methylpentanoate | cytoplasm | 1.1.1.86 | BMWSH_0553 | -
RxnBME0080: dihydroxy-acid dehydratase | (R)-2,3-Dihydroxy-3-methylpentanoate -> H2O + (S)-3-Methyl-2-oxopentanoic acid | cytoplasm | 4.2.1.9 | BMWSH_2698 | -
RxnBME0081: branched-chain amino acid aminotransferase | L-Glutamate + (S)-3-Methyl-2-oxopentanoic acid <-> 2-Oxoglutarate + L-Isoleucine | cytoplasm | 2.6.1.42 | BMWSH_2692 | -
RxnBME0027: phosphoserine aminotransferase | L-Glutamate + 3-Phosphonooxypyruvate <-> 2-Oxoglutarate + O-Phospho-L-serine | cytoplasm | 2.6.1.52 | BMWSH_4651 | -
RxnBME0028: phosphoserine phosphatase (rsbP) | H2O + O-Phospho-L-serine -> Orthophosphate + L-Serine | cytoplasm | 3.1.3.3 | BMWSH_3681 or BMWSH_4996 or BMWSH_5000 | -
RxnBME0029: L-serine dehydratase (sdaA) or threonine dehydratase ( ilvA, tdcB) | L-Serine -> Pyruvate + Ammonia | cytoplasm | 4.3.1.17, 4.3.1.19 | (BMWSH_1001 or BMWSH_1002) or BMWSH_1168 | -
RxnBME0073: acetolactate synthase | 2 Pyruvate + H+ -> CO2 + (S)-2-Acetolactate | cytoplasm | 2.2.1.6 | BMWSH_0552 and (BMWSH_0551 or BMWSH_3499 or BMWSH_4290 or BMWSH_4459) | -
RxnBME0076: ketol-acid reductoisomerase | (S)-2-Acetolactate <-> 3-Hydroxy-3-methyl-2-oxobutanoic acid | cytoplasm | 1.1.1.86 | BMWSH_0553 | -
RxnBME0078: ketol-acid reductoisomerase | H+ + NADPH + 3-Hydroxy-3-methyl-2-oxobutanoic acid <-> NADP+ + 2,3-dihydroxy-3-methylbutanoic acid | cytoplasm | 1.1.1.86 | BMWSH_0553 | -
RxnBME0079: (R)-2,3-Dihydroxy-3-methylbutanoate hydro-lyase | 2,3-dihydroxy-3-methylbutanoic acid -> H2O + 3-Methyl-2-oxobutanoic acid | cytoplasm | 4.2.1.9 | BMWSH_2698 | -
RxnBME0083: L-Valine:2-oxoglutarate aminotransferase | L-Glutamate + 3-Methyl-2-oxobutanoic acid <-> 2-Oxoglutarate + L-Valine | cytoplasm | 2.6.1.42 | BMWSH_2692 | -
RxnBME0042: aspartate aminotransferase | 2-Oxoglutarate + L-Cysteine <-> L-Glutamate + Mercaptopyruvate | cytoplasm | 2.6.1.1 | BMWSH_3833 | -
RxnBME0022: diaminobutyrate-2-oxoglutarate transaminase | L-Glutamate + L-Aspartate 4-semialdehyde -> 2-Oxoglutarate + L-2,4-Diaminobutanoate | cytoplasm | 2.6.1.76 | BMWSH_1164 | -
RxnBME0091: branched-chain amino acid aminotransferase | L-Glutamate + 4-Methyl-2-oxopentanoate <-> 2-Oxoglutarate + L-Leucine | cytoplasm | 2.6.1.42 | BMWSH_2692 | -
RxnBME0110: L-3-amino-isobutanoate:2-oxoglutarate aminotransferase | L-Glutamate + (S)-Methylmalonate semialdehyde <-> 2-Oxoglutarate + L-3-Amino-isobutanoate | cytoplasm | 2.6.1.22 | BMWSH_1154 | -
RxnBME0134: ornithine-oxo-acid transaminase | 2-Oxoglutarate + L-Ornithine -> L-Glutamate + L-Glutamate 5-semialdehyde | cytoplasm | 2.6.1.13 | BMWSH_4595 | -
RxnBME0135: 1-pyrroline-5-carboxylate dehydrogenase (putA) | NAD+ + H2O + L-Glutamate 5-semialdehyde <-> NADH + 2 H+ + L-Glutamate | cytoplasm | 1.5.1.12 | BMWSH_1401 or BMWSH_4596 | -
RxnBME0114: aminotransferase (patA) | L-Glutamate + N-Acetyl-L-2-amino-6-oxopimelate -> 2-Oxoglutarate + N6-Acetyl-LL-2,6-diaminoheptanedioate | cytoplasm | 2.6.1.- | BMWSH_3919 | -
RxnBME0145: prolyl 4-hydroxylase | 2-Oxoglutarate + O2 + L-Proline -> CO2 + Succinate + trans-4-Hydroxy-L-proline | cytoplasm | 1.14.11.2 | BMWSH_2348 | -
RxnBME0150: aspartate aminotransferase | 2-Oxoglutarate + L-erythro-4-Hydroxyglutamate -> L-Glutamate + D-4-Hydroxy-2-oxoglutarate | cytoplasm | 2.6.1.1 | BMWSH_3833 | -
RxnBME0120: glutamate N-acetyltransferase / amino-acid N-acetyltransferase | L-Glutamate + Acetyl-CoA -> H+ + CoA + N-Acetyl-L-glutamate | cytoplasm | 2.3.1.1 | BMWSH_4578 | -
RxnBME0136: glutamate 5-kinase (ProB) | ATP + L-Glutamate -> ADP + L-Glutamyl 5-phosphate | cytoplasm | 2.7.2.11 | BMWSH_0041 or BMWSH_2951 | -
RxnBME0137: glutamate-5-semialdehyde dehydrogenase (proA) | H+ + NADPH + L-Glutamyl 5-phosphate -> NADP+ + Orthophosphate + L-Glutamate 5-semialdehyde | cytoplasm | 1.2.1.41 | BMWSH_0042 or BMWSH_2950 | -
RxnBME0138: non enzymatic | L-Glutamate 5-semialdehyde <-> H2O + H+ + (S)-1-Pyrroline-5-carboxylate | cytoplasm | - | - | -
RxnBME0139: 1-pyrroline-5-carboxylate dehydrogenase (putA) | NAD+ + 2 H2O + (S)-1-Pyrroline-5-carboxylate -> NADH + H+ + L-Glutamate | cytoplasm | 1.5.1.12 | BMWSH_1401 or BMWSH_4596 | -
RxnBME0163: histidinol-phosphate aminotransferase (hisC) | L-Glutamate + 3-(Imidazol-4-yl)-2-oxopropyl phosphate <-> 2-Oxoglutarate + L-Histidinol phosphate | cytoplasm | 2.6.1.9 | BMWSH_0913 | -
RxnBME0153: putrescine aminotransferase | 2-Oxoglutarate + Putrescine -> L-Glutamate + 4-Aminobutanal | cytoplasm | 2.6.1.82 | BMWSH_4378 | -
RxnBME0144: aldehyde dehydrogenase (NAD+) | NAD+ + H2O + 4-Aminobutanal <-> NADH + 2 H+ + 4-Aminobutanoate | cytoplasm | 1.2.1.3 | BMWSH_1811 or BMWSH_2860 or BMWSH_3108 or BMWSH_3238 or BMWSH_3664 | -
RxnBME0154: aldehyde dehydrogenase (NAD+) | H2O + NADP+ + 4-Aminobutanal -> 2 H+ + 4-Aminobutanoate + NADPH | cytoplasm | 1.2.1.3 | BMWSH_1811 or BMWSH_2860 or BMWSH_3108 or BMWSH_3238 or BMWSH_3664 | -
RxnBME0184: histidinol-phosphate aminotransferase (hisC)/aspartate aminotransferase (aspB) | L-Glutamate + Phenylpyruvate <-> 2-Oxoglutarate + L-Phenylalanine | cytoplasm | 2.6.1.9, 2.6.1.1 | BMWSH_0913 or BMWSH_3833 | -
RxnBME0186: histidinol-phosphate aminotransferase (hisC)/aspartate aminotransferase (aspB) | L-Glutamate + 3-(4-Hydroxyphenyl)pyruvate <-> 2-Oxoglutarate + L-Tyrosine | cytoplasm | 2.6.1.9, 2.6.1.1 | BMWSH_0913 or BMWSH_3833 | -
RxnBME0187: D-alanine transaminase | Phenylpyruvate + D-Glutamate <-> 2-Oxoglutarate + D-Phenylalanine | cytoplasm | 2.6.1.21 | BMWSH_1186 | -
RxnBME0209: aminotransferase | L-Glutamate + 4-Methylthio-2-oxobutanoic acid <-> 2-Oxoglutarate + L-Methionine | cytoplasm | 2.6.1.- | BMWSH_0328 or BMWSH_0815 or BMWSH_1854 or BMWSH_3919 or BMWSH_3987 | -
RxnBME0213: ornithine-oxo-acid transaminase | 2-Oxoglutarate + L-Ornithine <-> H2O + H+ + L-Glutamate + 3,4-Dihydro-2H-Pyrrole-2-carboxylate | cytoplasm | 2.6.1.13 | BMWSH_4595 | -
RxnBME0248: aminopeptidase | H2O + ala-L-glu-L <-> L-Alanine + L-Glutamate | cytoplasm | - | (BMWSH_0315 or BMWSH_3244) or (BMWSH_0416 or BMWSH_0424 or BMWSH_0505 or BMWSH_2319 or BMWSH_2595 or BMWSH_3752) | -
RxnBME0001: alanine dehydrogenase (ald) | L-Alanine + NAD+ + H2O -> Pyruvate + Ammonia + NADH + H+ | cytoplasm | 1.4.1.1 | BMWSH_0066 or BMWSH_0462 or BMWSH_1486 | -
RxnBME0085: valine-pyruvate aminotransferase (avtA) | L-Alanine + 3-Methyl-2-oxobutanoic acid <-> Pyruvate + L-Valine | cytoplasm | 2.6.1.66 | BMWSH_2843 | -
RxnBME0111: dihydrodipicolinate synthase | Pyruvate + L-Aspartate 4-semialdehyde -> 2 H2O + H+ + L-2,3-Dihydrodipicolinate | cytoplasm | 4.2.1.52 | BMWSH_1090 | -
RxnBME0112: dihydrodipicolinate reductase | H+ + NADPH + L-2,3-Dihydrodipicolinate -> NADP+ + 2,3,4,5-Tetrahydrodipicolinate | cytoplasm | 1.3.1.26 | BMWSH_3846 | -
RxnBME0113: tetrahydrodipicolinate N-acetyltransferase | H2O + Acetyl-CoA + 2,3,4,5-Tetrahydrodipicolinate -> CoA + N-Acetyl-L-2-amino-6-oxopimelate | cytoplasm | 2.3.1.89 | BMWSH_3900 | -
RxnBME0198: dipicolinate synthase | NAD+ + L-2,3-Dihydrodipicolinate -> NADH + H+ + Dipicolinate | cytoplasm | - | BMWSH_1086 and BMWSH_1087 | -
RxnBME0208: L-Serine:pyruvate aminotransferase | Pyruvate + L-Serine <-> L-Alanine + Hydroxypyruvate | cytoplasm | 2.6.1.51 | BMWSH_2174 | -
RxnBME0205: aminopeptidase | H2O + Ala-Leu <-> L-Alanine + L-Leucine | cytoplasm | - | (BMWSH_0315 or BMWSH_3244) or (BMWSH_0416 or BMWSH_0424 or BMWSH_0505 or BMWSH_0809 or BMWSH_2319 or BMWSH_2332 or BMWSH_2595) | -
RxnBME0206: aminopeptidase | H2O + met-L-ala-L <-> L-Alanine + L-Methionine | cytoplasm | - | (BMWSH_3621 or BMWSH_4927 or BMWSH_5077) or (BMWSH_0416 or BMWSH_0424 or BMWSH_0505 or BMWSH_0809 or BMWSH_2319 or BMWSH_2332 or BMWSH_2595) | -
RxnBME0223: alanine racemase | L-Alanine <-> D-Alanine | cytoplasm | 5.1.1.1 | BMWSH_5006 | -
RxnBME0219: glycine oxidase | H2O + O2 + D-Alanine -> Pyruvate + Ammonia + H2O2 | cytoplasm | 1.4.3.19 | BMWSH_4684 | -
RxnBME0229: cysteine desulfurase / selenocysteine lyase | L-Alanine + H+ + FAD + selane <-> FADH2 + selenocysteine | cytoplasm | - | BMWSH_0281 | -
RxnBME0230: cystathionine gamma-synthase | O-Succinyl-L-homoserine + selenocysteine -> H+ + Succinate + L-selenocystathionine | cytoplasm | 2.5.1.48 | BMWSH_3372 or BMWSH_3814 | -
RxnBME0231: cystathionine beta-lyase | H2O + L-selenocystathionine -> Pyruvate + Ammonia + H+ + selenohomocysteine | cytoplasm | 4.4.1.8 | BMWSH_0325 or BMWSH_3813 | -
RxnBME0232: 5-methyltetrahydrofolate-homocysteine methyltransferase/5-methyltetrahydropteroyltriglutamate-homocysteine methyltransferase | H+ + 5-methyltetrahydropteroyltri-L-glutamic acid + selenohomocysteine -> tetrahydropteroyltri-L-glutamic acid + selenomethionine | cytoplasm | - | BMWSH_3940 or BMWSH_1644 | -
RxnBME0233: methionine-gamma-lyase | H2O + selenomethionine -> Ammonia + 2-Oxobutanoate + Methylselenol | cytoplasm | 4.4.1.11 | BMWSH_3698 | -
RxnBME0245: aminopeptidase | H2O + Ala-Gln <-> L-Alanine + L-Glutamine | cytoplasm | - | (BMWSH_0315 or BMWSH_3244) or (BMWSH_0416 or BMWSH_0424 or BMWSH_0505 or BMWSH_2319 or BMWSH_2595 or BMWSH_3752) | -
RxnBME0246: aminopeptidase | H2O + Ala-His <-> L-Alanine + L-Histidine | cytoplasm | - | (BMWSH_0315 or BMWSH_3244) or (BMWSH_0416 or BMWSH_0424 or BMWSH_0505 or BMWSH_2319 or BMWSH_2595 or BMWSH_3752) | -
RxnBME0247: aminopeptidase | H2O + ala-L-asp-L <-> L-Alanine + L-Aspartate | cytoplasm | - | (BMWSH_0315 or BMWSH_3244) or (BMWSH_0416 or BMWSH_0424 or BMWSH_0505 or BMWSH_2319 or BMWSH_2595 or BMWSH_3752) | -
RxnBME0249: aminopeptidase | H2O + ala-L-Thr-L <-> L-Alanine + L-Threonine | cytoplasm | - | (BMWSH_0315 or BMWSH_3244) or (BMWSH_0416 or BMWSH_0424 or BMWSH_0505 or BMWSH_2319 or BMWSH_2595 or BMWSH_3752) | -
RxnBME0257: aminopeptidase | H2O + L-alanylglycine <-> L-Alanine + Glycine | cytoplasm | - | (BMWSH_0315 or BMWSH_3244) or (BMWSH_0416 or BMWSH_0424 or BMWSH_0505 or BMWSH_2319 or BMWSH_2595 or BMWSH_3752) | -
RxnBME0252: aminopeptidase | H2O + Gly-Gln <-> L-Glutamine + Glycine | cytoplasm | - | (BMWSH_0315 or BMWSH_3244) or (BMWSH_0416 or BMWSH_0424 or BMWSH_0505 or BMWSH_2319 or BMWSH_2595 or BMWSH_3752) | -
RxnBME0017: glutaminase (glsA) | H2O + L-Glutamine -> Ammonia + L-Glutamate | cytoplasm | 3.5.1.2 | BMWSH_4445 | -
RxnBME0253: aminopeptidase | H2O + gly-glu-L <-> L-Glutamate + Glycine | cytoplasm | - | (BMWSH_0315 or BMWSH_3244) or (BMWSH_0416 or BMWSH_0424 or BMWSH_0505 or BMWSH_2319 or BMWSH_2595 or BMWSH_3752) | -
RxnBME0254: Gly-Leu aminopeptidase | H2O + Gly-Leu <-> Glycine + L-Leucine | cytoplasm | 3.4.11.2 | (BMWSH_0315 or BMWSH_3244) or (BMWSH_0416 or BMWSH_0424 or BMWSH_0505 or BMWSH_2319 or BMWSH_2595 or BMWSH_3752) | -
RxnBME0255: aminopeptidase | H2O + Gly-Met <-> Glycine + L-Methionine | cytoplasm | - | (BMWSH_0416 or BMWSH_0424 or BMWSH_0505 or BMWSH_2319 or BMWSH_2595 or BMWSH_3752) or (BMWSH_3621 or BMWSH_4927 or BMWSH_5077) | -
RxnBME0256: Gly-Phe aminopeptidase | H2O + Gly-Phe <-> Glycine + L-Phenylalanine | cytoplasm | 3.4.11.2 | (BMWSH_0315 or BMWSH_3244) or (BMWSH_0416 or BMWSH_0424 or BMWSH_0505 or BMWSH_2319 or BMWSH_2595 or BMWSH_3752) | -
RxnBME0054: S-adenosylmethionine synthetase | H2O + ATP + L-Methionine -> Diphosphate + Orthophosphate + S-Adenosyl-L-methionine | cytoplasm | 2.5.1.6 | BMWSH_0385 | -
RxnBME0052: homocysteine S-methyltransferase | L-Homocysteine + S-Adenosyl-L-methionine -> H+ + L-Methionine + S-Adenosyl-L-homocysteine | cytoplasm | 2.1.1.10 | BMWSH_3939 or BMWSH_4395 | -
RxnBME0068: L-methionine methanethiol-lyase (deaminating;2-oxobutanoate-forming) | H2O + L-Methionine -> Ammonia + 2-Oxobutanoate + Methanethiol | cytoplasm | 4.4.1.11 | BMWSH_3698 | -
RxnBME0196: L-methionine R-oxide reductase (trdrd) | H2O + thioredoxin disulfide + L-Methionine <-> thioredoxin dithiol + L-methionine S-oxide | cytoplasm | 1.8.4.11, 1.8.4.12 | BMWSH_3228 or BMWSH_4022 or BMWSH_4873 | -
RxnBME0041: cysteine synthase A (cysK) or O-acetylhomoserine (thiol)-lyase (metY) | O-Acetyl-L-serine + Thiosulfate + thioredoxin dithiol -> H+ + Acetate + L-Cysteine + Sulfite + thioredoxin disulfide | cytoplasm | 2.5.1.47, 2.5.1.49 | (BMWSH_0407 or BMWSH_5137) or BMWSH_4429 | -
RxnBME0043: cystathionine beta-lyase (metC) | H2O + L-Cysteine -> Pyruvate + Ammonia + Hydrogen sulfide | cytoplasm | 4.4.1.8 | BMWSH_0325 or BMWSH_3813 | -
RxnBME0040: cysteine synthase A (cysK) | O-Acetyl-L-serine + Hydrogen sulfide -> H+ + Acetate + L-Cysteine | cytoplasm | 2.5.1.47 | BMWSH_0407 or BMWSH_5137 | -
RxnBME0048: cystathionine gamma-synthase (metB) | L-Cysteine + O-Succinyl-L-homoserine -> H+ + Succinate + Cystathionine | cytoplasm | 2.5.1.48 | BMWSH_3372 or BMWSH_3814 | -
RxnBME0031: L-Serine hydro-lyase (adding homocysteine) | L-Serine + L-Homocysteine <-> H2O + Cystathionine | cytoplasm | 4.2.1.22 | peg.679 | -
RxnBME0051: cystathionine beta-lyase (metC) | H2O + Cystathionine -> Pyruvate + Ammonia + L-Homocysteine | cytoplasm | 4.4.1.8 | BMWSH_0325 or BMWSH_3813 | -
RxnBME0053: 5-methyltetrahydropteroyltriglutamate-homocysteine methyltransferase | L-Homocysteine + 5-methyltetrahydropteroyltri-L-glutamic acid -> L-Methionine + tetrahydropteroyltri-L-glutamic acid | cytoplasm | 2.1.1.14 | BMWSH_1644 | -
RxnBME0197: L-methionine R-oxide (H2O2) | H2O2 + L-Methionine -> H2O + L-methionine R-oxide | cytoplasm | 1.8.4.11, 1.8.4.12 | BMWSH_3228 or BMWSH_4022 or BMWSH_4873 | -
RxnBME0201: methionyl-tRNA synthetase | ATP + L-Methionine + tRNA(Met) -> AMP + Diphosphate + L-Methionyl-tRNA (Met) | cytoplasm | 6.1.1.10 | BMWSH_5172 | -
RxnBME0204: L-cystathionine lysteine-lyase | H2O + Cystathionine -> Ammonia + 2-Oxobutanoate + L-Cysteine | cytoplasm | 4.4.1.1 | BMWSH_3814 | -